MNXR132808: beta-lactamase

Reaction: ampicillin (MNXM152246) + H2O (WATER) = Substituted beta-amino acid (MNXM740674)
Not balanced or not checked.
EC numbers: 3.5.2.6 (beta-lactamase)

The same reaction in each source database:
- SABIO-RK 6602: H2O + Ampicillin = Substituted beta-amino acid
